MNXR139799: N7-methyl-GMP phosphohydrolase

Reaction: N(7)-methylguanosine + phosphate = N(7)-methyl-GMP + H2O
Mass and charge balanced.
Compounds:
- N(7)-methylguanosine (MNXM1100896; chebi:20794), C11H16N5O5, charge 1, SMILES C[N+]1=CN([C@@H]2O[C@H](CO)[C@@H](O)[C@H]2O)C2=C1C(=O)NC(N)=N2
- phosphate (MNXM9; chebi:43474), HO4P, charge -2, SMILES [H]OP(=O)([O-])[O-]
- N(7)-methyl-GMP (MNXM1314; chebi:58285), C11H15N5O8P, charge -1, SMILES C[N+]1=CN([C@@H]2O[C@H](COP(=O)([O-])[O-])[C@@H](O)[C@H]2O)C2=C1C(=O)NC(N)=N2
- H2O (WATER; mnx:WATER), H2O, charge 0, SMILES [H]O[H]
EC numbers: 3.1.3.91 (7-methylguanosine nucleotidase)

The same reaction in each source database:
- KEGG R10546 (N7-methyl-GMP phosphohydrolase): 7-Methylguanosine 5'-phosphate + H2O <=> N7-Methylguanosine + Orthophosphate
- MetaCyc RXN-14704: N7-methylguanosine 5'-phosphate + H2O => N7-methylguanosine + phosphate
- Rhea 37107: N(7)-methyl-GMP + H2O = N(7)-methylguanosine + phosphate
- ModelSEED rxn40317 (N7-methyl-GMP phosphohydrolase): H2O + 7-Methylguanosine 5'-phosphate = Phosphate + 7-methylguanosine
- ModelSEED rxn45981: H2O + 7-Methylguanosine 5'-phosphate = Phosphate + 7-methylguanosine
